3beta-hydroxysteroid 3-dehydrogenase
EC 1.1.1.270
Class: Oxidoreductases > Acting on the CH-OH group of donors > With NAD+ or NADP+ as acceptor
Systematic name: 3beta-hydroxysteroid:NADP+ 3-oxidoreductase
Also called: 3-keto-steroid reductase; 3-KSR; HSD17B7 (gene name); ERG27 (gene name)

## Reaction
  a 3beta-hydroxysteroid + NADP+ = a 3-oxosteroid + NADPH + H+

## Reactions in KEGG
  Lathosterol + CO2 + 4 H2O + 3 NADP+ <=> Methostenol + 3 Oxygen + 3 NADPH + 3 H+ (R04328)
  Lophenol + NADP+ <=> 4alpha-Methyl-5alpha-cholest-7-en-3-one + NADPH + H+ (R05691)
  3-Keto-4-methylzymosterol + NADPH + H+ <=> 4alpha-Methylzymosterol + NADP+ (R07495)
  Cycloeucalenone + NADPH + H+ <=> Cycloeucalenol + NADP+ (R12399)
  Episterone + NADPH + H+ <=> Episterol + NADP+ (R12400)
  Avenastenone + NADPH + H+ <=> Delta7-Avenasterol + NADP+ (R12401)
  3beta-Hydroxysteroid + NADP+ <=> 3-Oxosteroid + NADPH + H+ (R12402)
  Zymosterone + NADPH + H+ <=> Zymosterol + NADP+ (R12405)

## Substrates
  3beta-hydroxysteroid; NADP+

## Products
  3-oxosteroid; NADPH; H+

## Pathways
  Steroid biosynthesis (map00100)
  Metabolic pathways (map01100)
  Biosynthesis of secondary metabolites (map01110)

## Comment
  The enzyme acts on multiple 3beta-hydroxysteroids. Participates in the biosynthesis of zemosterol and cholesterol, where it catalyses the reaction in the opposite direction to that shown. The mammalian enzyme is bifunctional and also catalyses EC 1.1.1.62, 17beta-estradiol 17-dehydrogenase [4].

## Orthologs
  17beta-estradiol 17-dehydrogenase / 3beta-hydroxysteroid 3-dehydrogenase (HSD17B7, K13373): human HSD17B7
  3-keto steroid reductase (ERG27, K09827): budding yeast ERG27
  17beta-estradiol 17-dehydrogenase / 3beta-hydroxysteroid 3-dehydrogenase (DHRS11, K22970): human DHRS11

## History
  EC 1.1.1.270 created 2002, modified 2012

## References
  Swindell AC and Gaylor JL. Investigation of the component reactions of oxidative sterol demethylation. Formation and metabolism of 3-ketosteroid intermediates. J Biol Chem 243:5546-55 (1968) PMID:4387005
  Billheimer JT et al. Solubilization and partial purification of a microsomal 3-ketosteroid reductase of cholesterol biosynthesis. Arch Biochem Biophys 211:430-8 (1981) PMID:6946726
  Gachotte D et al. Characterization of the Saccharomyces cerevisiae ERG27 gene encoding the 3-keto reductase involved in C-4 sterol demethylation. Proc Natl Acad Sci U S A 96:12655-60 (1999) PMID:10535978
  Marijanovic Z et al. Closing the gap: identification of human 3-ketosteroid reductase, the last unknown enzyme of mammalian cholesterol biosynthesis. Mol Endocrinol 17:1715-25 (2003) PMID:12829805
